Regulator: RAB1A
Type: protein
Organism: Homo sapiens
Identifier: P62820
Protein name: Ras-related protein Rab-1A

Targets:
RAB1A up-regulates the activity of C9orf72 by binding. PMID 27334615
RAB1A up-regulates the activity of ULK1/Atg13/Fip200 (complex) by binding. PMID 27334615
RAB1A up-regulates the activity of USO1 by binding. PMID 10903204
RAB1A up-regulates the activity of mTORC1 (complex) by binding. PMID 27479033
RAB1A up-regulates the activity of GOLGA2 by relocalization. PMID 11285137
RAB1A up-regulates the activity of ULK1 by relocalization. PMID 27334615